MNXR173834: R09762

Reaction: brassinolide (MNXM739698) = 26-hydroxybrassinolide (MNXM741799)
Not balanced or not checked.
Compounds:
- brassinolide (MNXM739698; chebi:28277), C28H48O6, charge 0, SMILES CC(C)[C@H](C)[C@@H](O)[C@H](O)[C@@H](C)[C@H]1CC[C@H]2[C@@H]3COC(=O)[C@H]4C[C@H](O)[C@H](O)C[C@]4(C)[C@H]3CC[C@]12C
- 26-hydroxybrassinolide (MNXM741799; metacycM:CPD-12501), C28H48O7, charge 0, SMILES CC(CO)[C@H](C)[C@@H](O)[C@H](O)[C@@H](C)C1CCC2C3COC(=O)[C@H]4C[C@H](O)[C@H](O)C[C@]4(C)C3CC[C@@]21C
EC numbers: 1.14.-.-

The same reaction in each source database:
- ModelSEED rxn16606 (R09762): Brassinolide = 26-Hydroxybrassinolide
